Compound: Silymarin
KEGG compound C07610
Also called: Silibinin; Silybin

Properties:
- Formula: C25H22O10
- Exact mass: 482.1213
- Mol weight: 482.4362

Classification:
- Lipids > PK  Polyketides > PK12 Flavonoids > PK1214 Flavanones
- Phytochemical compounds > Flavonoids > Flavonoids > Dihyroflavonols

Comment:
- Same as: D08515

Cross-references:
- CAS: 22888-70-6
- PubChem: 9812
- ChEBI: 9144
- LIPIDMAPS: LMPK12140712
- KNApSAcK: C00001003
- 3DMET: B05254
- NIKKAJI: J11.473A
